MNXR175976: RXN0-4461.c

Reaction: L-PHOSPHATIDATE + H(+) + phosphate = a 1,2-diacyl-sn-glycerol 3-diphosphate + H2O
Mass and charge balanced.
EC numbers: 3.1.3.81 (Transferred entry: 3.6.1.75)

The same reaction in each source database:
- ModelSEED rxn21600 (RXN0-4461.c; 1,2-diacyl-sn-glycerol 3-phosphate phosphohydrolase; DGPP phosphatase; DGPP phosphohydrolase; DPP1; DPPL1; DPPL2; PAP2; diacylglycerol diphosphate phosphatase; pyrophosphate phosphatase): H2O + DIACYLGLYCEROL-PYROPHOSPHATE = Phosphate + 2 H+ + L-PHOSPHATIDATE
- ModelSEED rxn21601 (DPPL2; 1,2-diacyl-sn-glycerol 3-phosphate phosphohydrolase; DGPP phosphatase; DGPP phosphohydrolase; DPP1; DPPL1; PAP2; RXN-11277.v; diacylglycerol diphosphate phosphatase; pyrophosphate phosphatase): H2O + DIACYLGLYCEROL-PYROPHOSPHATE = Phosphate + 2 H+ + L-PHOSPHATIDATE
- ModelSEED rxn21602 (DPPL2; 1,2-diacyl-sn-glycerol 3-phosphate phosphohydrolase; DGPP phosphatase; DGPP phosphohydrolase; DPP1; DPPL1; PAP2; RXN-11277.w; diacylglycerol diphosphate phosphatase; pyrophosphate phosphatase): H2O + DIACYLGLYCEROL-PYROPHOSPHATE = Phosphate + 2 H+ + L-PHOSPHATIDATE
- ModelSEED rxn26082 (RXN0-4461.e; 1,2-diacyl-sn-glycerol 3-phosphate phosphohydrolase; DGPP phosphatase; DGPP phosphohydrolase; DPP1; DPPL1; DPPL2; PAP2; diacylglycerol diphosphate phosphatase; pyrophosphate phosphatase): H2O + DIACYLGLYCEROL-PYROPHOSPHATE = Phosphate + 2 H+ + L-PHOSPHATIDATE
- ModelSEED rxn26083 (RXN0-4461.p; 1,2-diacyl-sn-glycerol 3-phosphate phosphohydrolase; DGPP phosphatase; DGPP phosphohydrolase; DPP1; DPPL1; DPPL2; PAP2; diacylglycerol diphosphate phosphatase; pyrophosphate phosphatase): H2O + DIACYLGLYCEROL-PYROPHOSPHATE = Phosphate + 2 H+ + L-PHOSPHATIDATE
